MNXR194583: reaction in the MetaNetX namespace

Reaction: IC-asc-C9-AMP (MNXM1128547) + diphosphate (MNXM11) = IC-asc-C9 (MNXM156700) + H(+) (MNXM1) + ATP (MNXM3)
Mass and charge balanced.

The same reaction in each source database:
- Rhea 66244: IC-asc-C9 + ATP + H(+) = IC-asc-C9-AMP + diphosphate
